1-hexadecanoyl-2-(4Z,7Z,10Z,13Z,16Z,19Z-docosahexaenoyl)-sn-glycero-3-phosphocholine (cpd40518) in ModelSEED biochemistry

formula C46H80NO8P, charge 0; SMILES CC/C=C\C/C=C\C/C=C\C/C=C\C/C=C\C/C=C\CCC(=O)O[C@H](COC(=O)CCCCCCCCCCCCCCC)COP(=O)([O-])OCC[N+](C)(C)C; InChIKey IESVDEZGAHUQJU-ZLBXKVHBSA-N

Synonyms: (2R)-2-[(4Z,7Z,10Z,13Z,16Z,19Z)-docosa-4,7,10,13,16,19-hexaenoyloxy]-3-(palmitoyloxy)propyl 2-(trimethylazaniumyl)ethyl phosphate; 1-C16:0-2-C22:6(omega-3)-phosphatidylcholine; 1-Palmitoyl-2-docosahexaenoyl-sn-glycero-3-phosphocholine; 1-Palmitoyl-2-docosahexaenoylphosphatidylcholine; 1-hexadecanoyl-2-(4Z,7Z,10Z,13Z,16Z,19Z)-docosahexaenoyl-sn-glycero-3-phosphocholine; 1-palmitoyl-2-(4Z,7Z,10Z,13Z,16Z,19Z)-docosahexaenoyl-sn-glycero-3-phosphocholine; 1-palmitoyl-2-docosahexaenoyl-GPC; 1-palmitoyl-2-docosahexaenoyl-GPC (16:0/22:6)

ChEBI 74963

Formed in:
- 1-Palmitoylglycerophosphocholine + (4Z,7Z,10Z,13Z,16Z,19Z)-Docosahexaenoyl-CoA <=> CoA + 1-hexadecanoyl-2-(4Z,7Z,10Z,13Z,16Z,19Z-docosahexaenoyl)-sn-glycero-3-phosphocholine (rxn50659)
- CDPcholine + 1-hexadecanoyl-2-(4Z,7Z,10Z,13Z,16Z,19Z-docosahexaenoyl)-sn-glycerol <=> CMP + H+ + 1-hexadecanoyl-2-(4Z,7Z,10Z,13Z,16Z,19Z-docosahexaenoyl)-sn-glycero-3-phosphocholine (rxn53685)
- S-Adenosyl-L-methionine + 1-hexadecanoyl-2-(4Z,7Z,10Z,13Z,16Z,19Z-docosahexaenoyl)-sn-glycero-3-phospho-N,N-dimethylethanolamine <=> S-Adenosyl-homocysteine + H+ + 1-hexadecanoyl-2-(4Z,7Z,10Z,13Z,16Z,19Z-docosahexaenoyl)-sn-glycero-3-phosphocholine (rxn56991)
Consumed in:
- N-(acetyl)-sphing-4-enine + 1-hexadecanoyl-2-(4Z,7Z,10Z,13Z,16Z,19Z-docosahexaenoyl)-sn-glycero-3-phosphocholine <=> 1-hexadecanoyl-N-(acetyl)-sphing-4-enine + 2-(4Z,7Z,10Z,13Z,16Z,19Z-docosahexaenoyl)-sn-glycero-3-phosphocholine (rxn50884)
- N-(acetyl)-sphing-4-enine + 1-hexadecanoyl-2-(4Z,7Z,10Z,13Z,16Z,19Z-docosahexaenoyl)-sn-glycero-3-phosphocholine <=> 1-Palmitoylglycerophosphocholine + 1-(4Z,7Z,10Z,13Z,16Z,19Z-docosahexaenoyl)-N-(acetyl)-sphing-4-enine (rxn50885)
- H2O + 1-hexadecanoyl-2-(4Z,7Z,10Z,13Z,16Z,19Z-docosahexaenoyl)-sn-glycero-3-phosphocholine => H+ + Palmitate + 2-(4Z,7Z,10Z,13Z,16Z,19Z-docosahexaenoyl)-sn-glycero-3-phosphocholine (rxn51308)
- H2O + 1-hexadecanoyl-2-(4Z,7Z,10Z,13Z,16Z,19Z-docosahexaenoyl)-sn-glycero-3-phosphocholine => H+ + 1-Palmitoylglycerophosphocholine + Docosahexaenoic acid (rxn51348)